EC 2.8.4.1: coenzyme-B sulfoethylthiotransferase (BRENDA) (part 3 of 4)

Duin, E.C.; McKee, M.L. A new mechanism for methane production from methyl-coenzyme M reductase as derived from density functional calculations (2008), J. Phys. Chem. B, 112, 2466-2482.
Organisms: Methanothermobacter marburgensis
Natural substrates and products: CH3-S-CoM + HS-CoB -> CoM-S-S-CoB + methane
Substrates and products: CH3-S-CoM + HS-CoB -> CoM-S-S-CoB + methane (catalytic cycle and proton transfer mechanism and energetics, reaction complex formations and mechanism, detailed overview); three general mechanisms for the catalytic production of methane by MCR: (1) the Ni-Me/Ragsdale pathway, (2) the Ni-Me/Thauer pathway, (3) the methyl radical pathway. Density functional calculations and electronic-structure calculations and analysis by computational methods, homolytic Ni-S/Ni-C bonds energies, overview
Cofactors: F-430 (binding structure, and different oxidation states F430 (Ni(I)/Ni(II)/Ni(III)), Ni(I) is the active state, overview)
Names used: MCR; methyl-coenzyme M reductase

Jaun, B.; Thauer, R.K. Methyl-coenzyme M reductase and its nickel corphin coenzyme F430 in methanogenic archaea (2007), Met. Ions Life Sci., 2, 323-356.
Organisms: Methanobacteria
Cofactors: F-430 (nickel corphin coenzyme F430, structure of the free coenzyme, overview)
Subunits: structure of the holoenzyme, overview
Names used: methyl-coenzyme M reductase

Sarangi, R.; Dey, M.; Ragsdale, S.W. Geometric and electronic structures of the Ni(I) and methyl-Ni(III) intermediates of methyl-coenzyme M reductase (2009), Biochemistry, 48, 3146-3156.
Organisms: Methanothermobacter marburgensis
Reaction and mechanism: methyl-CoM + CoB = CoM-S-S-CoB + methane (the first step of the mechanism is proposed to involve a nucleophilic attack of the NiI active state, MCRred1, on Me-SCoM to form a NiIII-methyl intermediate, spectroscopic analysis and structures, overview)
Natural substrates and products: 2-(methylthio)ethanesulfonate + N-(7-mercaptoheptanoyl)threonine 3-O-phosphate -> CoM-S-S-CoB + methane (i.e. CoM and CoB)
Cofactors: F-430 (the Ni-F430 cofactor is bound to the active site and exists in two oxidation states)
Metals and ions: Ni2+ (in the Ni-F430 cofactor, which is bound to the active site and exists in two oxidation states)
Function: metabolism (MCR catalyzes the terminal step in the formation of biological methane from methyl-coenzyme M and coenzyme B)
Names used: MCR; methyl-coenzyme M reductase

Gonzalez, E.; Ghosh, A. Models of the ox1 state of methylcoenzyme M reductase: where are the electrons? (2008), Chemistry, 14, 9981-9989.
Organisms: Methanothermobacter marburgensis
Natural substrates and products: 2-(methylthio)ethansulfonate + N-(7-mercaptoheptanoyl)threonine 3-O-phosphate -> CoM-S-S-CoB + methane (i.e. CoM and CoB)
Substrates and products: The active form of the enzyme, referred to as MCRred1, features the tetracoordinate dx2y2 nickel(I) state of the cofactor, simulations of enzyme nickel intermediate states in synthetic complexes, mechanism and modeling, pyriporphyrin-based model and isoporphyrin-based model, overview
Cofactors: F-430 (an active site Ni cofactor)
Metals and ions: Ni2+ (nickel center in the ox1 form of methylcoenzyme M reductase, MCRox1)
Names used: MCRox1; methylcoenzyme M reductase

Ebner, S.; Jaun, B.; Goenrich, M.; Thauer, R.K.; Harmer, J. Binding of coenzyme B induces a major conformational change in the active site of methyl-coenzyme M reductase (2010), J. Am. Chem. Soc., 132, 567-575.
Organisms: Methanothermobacter marburgensis
Protein: strain DSM 2133, MCR isoenzyme I
Reaction and mechanism: methyl-CoM + CoB = CoM-S-S-CoB + methane (catalytic mechanism, the first step of the mechanism is proposed to involve a nucleophilic attack of the NiI active state, MCRred1, on Me-SCoM to form a NiIII-methyl intermediate, spectroscopic analysis and structures, overview)
Natural substrates and products: 2-(methylthio)ethanesulfonate + N-(7-mercaptoheptanoyl)threonine 3-O-phosphate -> CoM-S-S-CoB + methane (i.e. CoM and CoB)
Substrates and products: 2-(methylthio)ethanesulfonate + N-(7-mercaptoheptanoyl)threonine 3-O-phosphate -> CoM-S-S-CoB + methane (i.e. CoM and CoB, the enzyme exists in the the inactive Ni(II) MCRox1-silent form and the active Ni(I) MCRred1 form with transition from MCRred1 to MCRred2 forms, the protein is able to undergo a conformational change upon binding of the second substrate. Analysis of the catalytic mechanism of the reduction at the nickel center using inhibitory fluorescent trifluoromethyl thio esters of the substrate CoB for spectroscopic analysis of the structure of the enzyme-cofactor complex, derivatives synthesis, overview); MCR is the key enzyme in methane formation by methanogenic Archaea. It converts the thioether methyl-coenzyme M and the thiol coenzyme B into methane and the heterodisulfide of coenzyme M and coenzyme B
Cofactors: F-430 (a nickel hydrocorphin coenzyme F430, the Ni(I) MCRred1 form and the inactive Ni(II) MCRox1-silent form, no formation of an MCRis dependent methyl-Ni(F430) species, analysis of the catalytic mechanism of the reduction at the nickel center using inhibitory fluorescent trifluoromethyl thio esters of the substrate CoB for spectroscopic analysis of the structure of the enzyme-cofactor complex, derivatives synthesis, overview)
Inhibitors (-): (+)-(2S,3R)-N-[7-(methylthio)heptanoyl]-O-phospho-L-threonine (CoB substrate thioester derivative, synthesis, spectral analysis and binding structure, overview); (+)-(2S,3R)-N-[7-(trifluoromethylthio)heptanoyl]-O-phospho-L-threonine (fluorescent CoB substrate thioester derivative, synthesis, spectral analysis and binding structure, overview); coenzyme M (a competitive inhibitor)
Names used: MCR; methyl-coenzyme M reductase

Wrede, C.; Walbaum, U.; Ducki, A.; Heieren, I.; Hoppert, M. Localization of methyl-coenzyme M reductase as metabolic marker for diverse methanogenic Archaea (2013), Archaea, 2013, 920241.
Organisms: Methanococcus maripaludis, Methanococcus maripaludis DSM 2067, Methanosarcina mazei DSM 3647, Methanosarcina mazei, Methanosarcina mazei DSM 3318, Methanothermobacter marburgensis, Methanothermobacter marburgensis DSM 2133, Methanothermobacter wolfeii, Methanothermobacter wolfeii DSM 2970
Protein: formerly Methanosarcina frisia [Methanosarcina mazei, Methanosarcina mazei DSM 3318]; formerly Methanobacterium thermoautotrophicum, strain Marburg [Methanothermobacter marburgensis, Methanothermobacter marburgensis DSM 2133]; formerly Methanobacterium wolfei [Methanothermobacter wolfeii, Methanothermobacter wolfeii DSM 2970]
Localisation: cytoplasm [Methanothermobacter wolfeii, Methanococcus maripaludis, Methanosarcina mazei, Methanothermobacter marburgensis]; cytoplasmic membrane (facultative membrane association under growth limiting conditions on nickel-depleted media) [Methanothermobacter wolfeii, Methanococcus maripaludis, Methanosarcina mazei, Methanothermobacter marburgensis]
Subunits: heterohexamer (2 * 65000 + 2 * 49000 + 2 * 38000, SDS-PAGE) [Methanosarcina mazei]; heterotrimer (1 * 65000 + 1 * 49000 + 1 * 38000, SDS-PAGE) [Methanothermobacter wolfeii, Methanococcus maripaludis, Methanosarcina mazei, Methanothermobacter marburgensis]
Molecular weight: 38000 Da (1 * 65000 + 1 * 49000 + 1 * 38000, SDS-PAGE) [Methanothermobacter wolfeii, Methanococcus maripaludis, Methanosarcina mazei, Methanothermobacter marburgensis]; 38000 Da (2 * 65000 + 2 * 49000 + 2 * 38000, SDS-PAGE) [Methanosarcina mazei]; 49000 Da (1 * 65000 + 1 * 49000 + 1 * 38000, SDS-PAGE) [Methanothermobacter wolfeii, Methanococcus maripaludis, Methanosarcina mazei, Methanothermobacter marburgensis]; 49000 Da (2 * 65000 + 2 * 49000 + 2 * 38000, SDS-PAGE) [Methanosarcina mazei]; 65000 Da (1 * 65000 + 1 * 49000 + 1 * 38000, SDS-PAGE) [Methanothermobacter wolfeii, Methanococcus maripaludis, Methanosarcina mazei, Methanothermobacter marburgensis]; 65000 Da (2 * 65000 + 2 * 49000 + 2 * 38000, SDS-PAGE) [Methanosarcina mazei]
Names used: MCR [Methanothermobacter wolfeii, Methanococcus maripaludis, Methanosarcina mazei, Methanothermobacter marburgensis]; methyl-coenzyme M reductase [Methanothermobacter wolfeii, Methanococcus maripaludis, Methanosarcina mazei, Methanothermobacter marburgensis]

Dey, M.; Li, X.; Kunz, R.C.; Ragsdale, S.W. Detection of organometallic and radical intermediates in the catalytic mechanism of methyl-coenzyme M reductase using the natural substrate methyl-coenzyme M and a coenzyme B substrate analogue (2010), Biochemistry, 49, 10902-10911.
Organisms: Methanothermobacter marburgensis, Methanothermobacter marburgensis OCM82
Natural substrates and products: CH3-S-CoM + SH-CoB -> CoM-S-S-CoB + methane [Methanothermobacter marburgensis, Methanothermobacter marburgensis OCM82]
Substrates and products: CH3-S-CoM + SH-CoB5 -> CoM-S-S-CoB5 + methane [Methanothermobacter marburgensis, Methanothermobacter marburgensis OCM82]; CH3-S-CoM + SH-CoB6 -> CoM-S-S-CoB6 + methane (methanogenesis occurs 1000fold more slowly than with SH-CoB) [Methanothermobacter marburgensis, Methanothermobacter marburgensis OCM82]; no activity with SH-CoB8 or SH-CoB9 [Methanothermobacter marburgensis, Methanothermobacter marburgensis OCM82]
Cofactors: F-430 (the active site of the enzyme contains an essential redox-active nickel tetrapyrrole cofactor, coenzyme F430, which is active in the Ni(I) state) [Methanothermobacter marburgensis]
Metals and ions: Nickel (the active site of the enzyme contains an essential redox-active nickel tetrapyrrole cofactor, coenzyme F430, which is active in the Ni(I) state) [Methanothermobacter marburgensis]
KM: 0.03 mM for CH3-S-CoM (with SH-CoB6 as cosubstrate, pH not specified in the publication, at 25°C) [Methanothermobacter marburgensis]; 0.08 mM for SH-CoB6 (pH not specified in the publication, at 25°C) [Methanothermobacter marburgensis]; 0.28 mM for CH3-S-CoM (with SH-CoB5 as cosubstrate, pH not specified in the publication, at 25°C) [Methanothermobacter marburgensis]; 0.34 mM for SH-CoB5 (pH not specified in the publication, at 25°C) [Methanothermobacter marburgensis]
Names used: MCR [Methanothermobacter marburgensis]; methyl-coenzyme M reductase [Methanothermobacter marburgensis]

Cedervall, P.E.; Dey, M.; Pearson, A.R.; Ragsdale, S.W.; Wilmot, C.M. Structural insight into methyl-coenzyme M reductase chemistry using coenzyme B analogues (2010), Biochemistry, 49, 7683-7693.
Organisms: Methanothermobacter marburgensis, Methanothermobacter marburgensis OCM82
Protein: mcrA (P11558), mcrB (P11560), mcrG (P11562) (subunits alpha, beta and gamma) [Methanothermobacter marburgensis, Methanothermobacter marburgensis OCM82]
Natural substrates and products: CH3-S-CoM + HS-CoB -> CoM-S-S-CoB + methane (HS-CoB is N-(7-mercaptoheptanoyl)-L-threonine 3-O-phosphate) [Methanothermobacter marburgensis, Methanothermobacter marburgensis OCM82]
Substrates and products: CH3-S-CoM + SH-CoB5 -> CoM-S-S-CoB5 + methane (i.e. N-5-mercaptopentanoylthreonine phosphate) [Methanothermobacter marburgensis, Methanothermobacter marburgensis OCM82]; CH3-S-CoM + SH-CoB6 -> CoM-S-S-CoB6 + methane (i.e. N-6-mercaptohexanoylthreonine phosphate, slow substrate) [Methanothermobacter marburgensis, Methanothermobacter marburgensis OCM82]; CH3-S-CoM + SH-CoB8 -> CoM-S-S-CoB8 + methane (i.e. N-8-mercaptooctanoylthreonine phosphate) [Methanothermobacter marburgensis, Methanothermobacter marburgensis OCM82]; CH3-S-CoM + SH-CoB9 -> CoM-S-S-CoB9 + methane (i.e. N-9-mercaptononanoylthreonine phosphate) [Methanothermobacter marburgensis, Methanothermobacter marburgensis OCM82]
Cofactors: F-430 (the enzyme contains the highly reduced nickel-tetrapyrrole coenzyme F430) [Methanothermobacter marburgensis]
Metals and ions: Nickel (the enzyme contains nickel) [Methanothermobacter marburgensis]
Inhibitors (-): O-phosphono-N-(5-sulfanylpentanoyl)-L-threonine [Methanothermobacter marburgensis]; O-phosphono-N-(6-sulfanylhexanoyl)-L-threonine [Methanothermobacter marburgensis]
Ki: 0.0001 mM for O-phosphono-N-(6-sulfanylhexanoyl)-L-threonine (pH and temperature not specified in the publication) [Methanothermobacter marburgensis]
Crystal structure: enzyme alone and in complex with substrates, sitting drop vapor diffusion method, using 100 mM Na-HEPES, pH 7.3-8.0, 150 mM magnesium acetate, and 20-22% (w/v) PEG 400 [Methanothermobacter marburgensis]
Names used: MCR [Methanothermobacter marburgensis]; methyl-coenzyme M reductase [Methanothermobacter marburgensis]

Cedervall, P.E.; Dey, M.; Li, X.; Sarangi, R.; Hedman, B.; Ragsdale, S.W.; Wilmot, C.M. Structural analysis of a Ni-methyl species in methyl-coenzyme M reductase from Methanothermobacter marburgensis (2011), J. Am. Chem. Soc., 133, 5626-5628.
Organisms: Methanothermobacter marburgensis
Natural substrates and products: CH3-S-CoM + HS-CoB -> CoM-S-S-CoB + methane (i.e. N-7-mercaptoheptanoylthreonine phosphate, Ni(III)-methyl is an intermediate in methane formation)
Substrates and products: CH3-S-CoM + HS-CoB6 -> CoM-S-S-CoB6 + methane (i.e. N-7-mercaptohexanoylthreonine phosphate)
Cofactors: F-430
Metals and ions: Ni2+ (the enzyme contains nickel, Ni(III)-methyl is an intermediate in methane formation)
Names used: MCR; methyl-coenzyme M reductase

Shima, S.; Krueger, M.; Weinert, T.; Demmer, U.; Kahnt, J.; Thauer, R.K.; Ermler, U. Structure of a methyl-coenzyme M reductase from Black Sea mats that oxidize methane anaerobically (2012), Nature, 481, 98-101.
Organisms: uncultured archaeon
Protein: D1JBK2, D1JBK3, D1JBK4 (subunits alpha, beta and gamma; consortia of microorganisms collected from a Black Sea mat (ANME-1))
Natural substrates and products: CH3-S-CoM + HS-CoB <=> CoM-S-S-CoB + methane
Cofactors: F-430 (the enzyme contains the Ni porphinoid F430 as prosthetic group)
Inhibitors (-): bromoethane sulfonate
Subunits: heterohexamer
Molecular weight: 280000 Da (gel filtration)
Crystal structure: sitting drop vapor diffusion method, using 25% (w/v) PEG 400, 0.1M Tris pH 8.5 and 0.2 M Li2SO4
Names used: MCR; methyl-coenzyme M reductase

Becker, D.F.; Ragsdale, S.W. Activation of methyl-SCoM reductase to high specific activity after treatment of whole cells with sodium sulfide (1998), Biochemistry, 37, 2639-2647.
Organisms: Methanosarcina thermophila, Methanosarcina thermophila TM-1, Methanothermobacter thermautotrophicus, Methanothermobacter thermautotrophicus Marburg / DSM 2133
Activators (+): a method is reported to generate the active form of enzyme by adding sodium sulfide to a growing cell culture prior to harvest [Methanothermobacter thermautotrophicus, Methanosarcina thermophila]
Names used: MCR [Methanothermobacter thermautotrophicus, Methanosarcina thermophila]; methyl-ScoM reductase [Methanothermobacter thermautotrophicus, Methanosarcina thermophila]

Grabarse, W.; Mahlert, F.; Shima, S.; Thauer, R.K.; Ermler, U. Comparison of three methyl-coenzyme M reductases from phylogenetically distant organisms: unusual amino acid modification, conservation and adaptation (2000), J. Mol. Biol., 303, 329-344.
Organisms: Methanopyrus kandleri, Methanopyrus kandleri DSM 6324, Methanosarcina barkeri, Methanosarcina barkeri DSM 804
Protein: mcrA (Q49605), mcrB (Q49601), mcrG (Q49604) (mcrA (Q49605), mcrB (Q49601), mcrG (Q49604): Q49605: alpha subunit, Q49601: beta subunit, Q49604: gamma subunit; mcrA (Q49605), mcrB (Q49601), mcrG (Q49604): Q49605: alpha-subunit, Q49601: beta-subunit, Q49604: gamma-subunit) [Methanopyrus kandleri]; mcrA (Q49605), mcrB (Q49601), mcrG (Q49604) (Q49605: alpha subunit, Q49601: beta subunit, Q49604: gamma subunit) [Methanopyrus kandleri DSM 6324]; mcrA (P07962), mcrB (P07955), mcrG (P07964) (mcrA (P07962), mcrB (P07955), mcrG (P07964): P07962: alpha subunit, P07955: beta subunit, P07964: gamma subunit; mcrA (P07962), mcrB (P07955), mcrG (P07964): P07962: alpha-subunit, P07955: beta-subunit, P07964: gamma-subunit) [Methanosarcina barkeri]; mcrA (P07962), mcrB (P07955), mcrG (P07964) (P07962: alpha subunit, P07955: beta subunit, P07964: gamma subunit) [Methanosarcina barkeri DSM 804]
Natural substrates and products: methyl-CoM + CoB -> CoM-S-S-CoB + methane [Methanosarcina barkeri, Methanopyrus kandleri, Methanopyrus kandleri DSM 6324, Methanosarcina barkeri DSM 804]; methyl-CoM + CoB -> CoM-S-S-CoB + methane (the enzyme catalyzes the terminal step of methane formation in the energy metabolism of all methanogenic archaea) [Methanosarcina barkeri, Methanopyrus kandleri, Methanopyrus kandleri DSM 6324, Methanosarcina barkeri DSM 804]
Cofactors: F-430 (the enzyme molecule contains two mol of the nickel porphinoid factor 430 non-covalently bound. The nickel center of F430 is coordinated by the coenzyme M sulfhydryl group from one side and by the oxygen atom of a glutamine side-chain from the other) [Methanosarcina barkeri]
Metals and ions: Ni2+ (nickel enzyme) [Methanopyrus kandleri]; Ni2+ (nickel enzyme. The nickel center of F430 is coordinated by the coenzyme M sulfhydryl group from one side and by the oxygen atom of a glutamine side-chain from the other) [Methanosarcina barkeri]
Function: metabolism (the enzyme catalyzes the terminal step of methane formation in the energy metabolism of all methanogenic archaea) [Methanosarcina barkeri, Methanopyrus kandleri]; physiological function (the enzyme catalyzes the terminal step of methane formation in the energy metabolism of all methanogenic archaea) [Methanosarcina barkeri, Methanopyrus kandleri]
Crystal structure: ammonium sulfate precipitation, crystals of the inactive enzyme are obtained with PEG 550 monomethyl ether as precipitant. Diffraction data to 2.7 A resolution are collected from one crystal of methyl-coenzyme M reductase from Methanopyrus kandleri with a completeness of 63%. Due to the low completeness of the data, refinement of the structure is only possible constraining the 2-fold non-crystallographic symmetry of the methyl-coenzyme M reductase molecule. Comparison of crystal structures of methyl-coenzyme M reductase from Methanosarcina barkeri (growth temperature optimum, 37°C), Methanopyrus kandleri (growth temperature optimum, 98°C) and Methanobacterium thermoautotrophicum (growth temperature optimum, 65°C) [Methanopyrus kandleri]; hanging drop method, comparison of crystal structures of methyl-coenzyme M reductase from Methanosarcina barkeri (growth temperature optimum, 37°C), Methanopyrus kandleri (growth temperature optimum, 98°C) and Methanobacterium thermoautotrophicum (growth temperature optimum, 65°C) [Methanosarcina barkeri]; the crystal structures of methyl-coenzyme M reductase from Methanosarcina barkeri and Methanopyrus kandleri are determined and compared with the known structure of MCR from Methanobacterium thermoautotrophicum. The active sites of enzyme from Methanosarcina barkeri and Methanopyrus kandleri are almost identical to that of Methanobacterium thermoautotrophicum and predominantly occupied by coenzyme M and coenzyme B. Crystals of the inactive enzyme from Methanopyrus kandleri are obtained by hanging drop method with PEG 550 monomethylether as precipitant [Methanopyrus kandleri]; the crystal structures of methyl-coenzyme M reductase from Methanosarcina barkeri and Methanopyrus kandleri are determined and compared with the known structure of MCR from Methanobacterium thermoautotrophicum. The active sites of enzyme from Methanosarcina barkeri and Methanopyrus kandleri are almost identical to that of Methanobacterium thermoautotrophicum and predominantly occupied by coenzyme M and coenzyme B. The electron density at 1.6 A resolution of the Methanosarcina barkeri enzyme reveals that four of the modified amino acid residues of enzyme from Methanopyrus thermoautotrophicum, namely a thiopeptide, an S-methylcysteine, a 1-N-methylhistidine and a 5-methylarginine are also present. Crystals of the enzyme from Methanosarcina barkeri are grown using a reservoir condition with PEG 5000 monomethylether as precipitant and glycerol as cryoprotectant [Methanosarcina barkeri]
Names used: MCR [Methanosarcina barkeri, Methanopyrus kandleri]; methyl-coenzyme M reductase [Methanosarcina barkeri, Methanopyrus kandleri]

Gräwert, T.; Hohmann, H.P.; Kindermann, M.; Duval, S.; Bacher, A.; Fischer, M. Inhibition of methyl-CoM reductase from Methanobrevibacter ruminantium by 2-bromoethanesulfonate (2014), J. Agric. Food Chem., 62, 12487-12490.
Organisms: Methanobrevibacter ruminantium
Substrates and products: methyl-CoM + CoB -> CoM-S-S-CoB + methane
Inhibitors (-): 2-bromoethanesulfonate
IC50: 0.0004 mM for 2-bromoethanesulfonate (pH and temperature not specified in the publication)
Specific activity: 0.006 µmol/min/mg (pH and temperature not specified in the publication)
Function: metabolism (the enzyme catalyzes the final step of methanogenesis in Methanobrevibacter ruminantium)
Subunits: x * 59800 + x * 47100 + x * 28700, SDS-PAGE
Molecular weight: 28700 Da (x * 59800 + x * 47100 + x * 28700, SDS-PAGE); 47100 Da (x * 59800 + x * 47100 + x * 28700, SDS-PAGE); 59800 Da (x * 59800 + x * 47100 + x * 28700, SDS-PAGE)
Names used: methyl-CoM reductase

Soo, V.W.; McAnulty, M.J.; Tripathi, A.; Zhu, F.; Zhang, L.; Hatzakis, E.; Smith, P.B.; Agrawal, S.; Nazem-Bokaee, H.; Gopalakrishnan, S.; Salis, H.M.; Ferry, J.G.; Maranas, C.D.; Patterson, A.D.; Wood, T.K. Reversing methanogenesis to capture methane for liquid biofuel precursors (2016), Microb. Cell Fact., 15, 11.
Organisms: uncultured bacterium
Protein: i.e. anaerobic methanotrophic archaeal population 1, ANME-1
Substrates and products: CoM-S-S-CoB + methane -> methyl-CoM + CoB
Application: environmental protection (expression of methyl-coenzyme M reductase from an unculturable organism in Methanosarcina acetivorans to effectively run methanogenesis in reverse. Methanosarcina acetivorans cells heterologously producing methyl-coenzyme M reductase consume up to 9% of methane (corresponding to 109 micromol of methane) after 6 weeks of anaerobic growth on methane and utilize 10 mM FeCl3 as an electron acceptor. When incubated on methane for 5 days, high-densities of cells consume 15% methane (corresponding to 143 micromol of methane), and produce 10.3 mM acetate (corresponding to 52 micromol of acetate)); synthesis (expression of methyl-coenzyme M reductase from an unculturable organism in Methanosarcina acetivorans to effectively run methanogenesis in reverse. Methanosarcina acetivorans cells heterologously producing methyl-coenzyme M reductase consume up to 9% of methane (corresponding to 109 ± 12 micromol of methane) after 6 weeks of anaerobic growth on methane and utilize 10 mM FeCl3 as an electron acceptor. When incubated on methane for 5 days, high-densities of cells consume 15% methane (corresponding to 143 ± 16 micromol of methane), and produce 10.3 mM acetate (corresponding to 52 ± 4 µmol of acetate))
Names used: methyl-coenzyme M reductase

Wagner, T.; Kahnt, J.; Ermler, U.; Shima, S. Didehydroaspartate modification in methyl-coenzyme M reductase catalyzing methane formation (2016), Angew. Chem. Int. Ed. Engl., 55, 10630-10633.
Organisms: Methanosarcina barkeri, Methanothermobacter marburgensis, Methanothermobacter wolfeii
Natural substrates and products: methyl-CoM + CoB <=> CoM-S-S-CoB + methane [Methanosarcina barkeri, Methanothermobacter wolfeii, Methanothermobacter marburgensis]
Names used: MCR I (isoform) [Methanosarcina barkeri, Methanothermobacter wolfeii, Methanothermobacter marburgensis]; MCR II (isoform) [Methanosarcina barkeri, Methanothermobacter wolfeii, Methanothermobacter marburgensis]; methyl-coenzyme M reductase [Methanosarcina barkeri, Methanothermobacter wolfeii, Methanothermobacter marburgensis]

Scheller, S.; Goenrich, M.; Thauer, R.K.; Jaun, B. Methyl-coenzyme M reductase from methanogenic archaea: isotope effects on label exchange and ethane formation with the homologous substrate ethyl-coenzyme M (2013), J. Am. Chem. Soc., 135, 14985-14995.
Organisms: Methanosarcina barkeri
Natural substrates and products: methyl-CoM + CoB -> CoM-S-S-CoB + methane (the enzyme is highly specific for methyl-coenzyme M)
Substrates and products: ethyl-CoM + CoB -> CoM-S-S-CoB + ethane; methyl-CoM + CoB -> CoM-S-S-CoB + methane
Names used: MCR; methyl-coenzyme M reductase

Wongnate, T.; Ragsdale, S.W. The reaction mechanism of methyl-coenzyme M reductase: how an enzyme enforces strict binding order (2015), J. Biol. Chem., 290, 9322-9334.
Organisms: Methanothermobacter marburgensis
Protein: formerly Methanothermobacter thermoautotrophicum strain Marburg
Natural substrates and products: methyl-CoM + CoB -> CoM-S-S-CoB + methane
Cofactors: coenzyme F430
KM: 0.169 mM for CoB (at pH 7.6 and 25°C)
kcat: 18 s-1 for CoB (at pH 7.6 and 25°C)
Function: metabolism (the enzyme catalyzes the final step in methanogenesis)
Subunits: dimer of heterotrimers
Molecular weight: 270000 Da (gel filtration)
Names used: MCR; methyl-coenzyme M reductase

Zeleke, J.; Lu, S.L.; Wang, J.G.; Huang, J.X.; Li, B.; Ogram, A.V.; Quan, Z.X. Methyl coenzyme M reductase A (mcrA) gene-based investigation of methanogens in the mudflat sediments of Yangtze River estuary, China (2013), Microb. Ecol., 66, 257-267.
Organisms: Methanobacteriales, Methanocellales, Methanocellales RC-I, Methanococcales, Methanomicrobiales, Methanosarcinaceae, Methanotrichaceae, uncultured bacterium, uncultured bacterium ANME-1, uncultured bacterium ZC-I
Natural substrates and products: methyl-CoM + CoB -> CoM-S-S-CoB + methane [uncultured bacterium, Methanococcales, Methanotrichaceae, Methanobacteriales, Methanocellales, Methanomicrobiales, Methanosarcinaceae, uncultured bacterium ANME-1, Methanocellales RC-I, uncultured bacterium ZC-I]
Names used: mcrA [uncultured bacterium, Methanococcales, Methanotrichaceae, Methanobacteriales, Methanocellales, Methanomicrobiales, Methanosarcinaceae]; methyl coenzyme M reductase A [uncultured bacterium, Methanococcales, Methanotrichaceae, Methanobacteriales, Methanocellales, Methanomicrobiales, Methanosarcinaceae]

Nayak, D.; Mahanta, N.; Mitchell, D.; Metcalf, W. Post-translational thioamidation of methyl-coenzyme M reductase, a key enzyme in methanogenic and methanotrophic Archaea (2017), eLife, 6, e29218 .
Organisms: Methanosarcina acetivorans, Methanosarcina acetivorans ATCC 35395, Methanosarcina acetivorans DSM 2834, Methanosarcina acetivorans JCM 12185, Methanosarcina barkeri, Methanosarcina barkeri DSM 804, Methanosarcina barkeri Fusaro
Protein: mcrA (Q8THH1), MA_4550 (Q8THG7), MA_4547 (Q8THH0) (subunits alpha, beta, and gamma) [Methanosarcina acetivorans, Methanosarcina acetivorans ATCC 35395, Methanosarcina acetivorans DSM 2834, Methanosarcina acetivorans JCM 12185]; mcrA (P07962), mcrB (P07955), mcrG (P07964) (subunits alpha, beta, and gamma) [Methanosarcina barkeri, Methanosarcina barkeri DSM 804, Methanosarcina barkeri Fusaro]
Reaction and mechanism: methyl-CoM + CoB = CoM-S-S-CoB + methane (the reaction proceeds via an unprecedented methyl radical intermediate) [Methanosarcina barkeri, Methanosarcina acetivorans]
Natural substrates and products: methyl-CoM + CoB -> CoM-S-S-CoB + methane [Methanosarcina barkeri, Methanosarcina acetivorans, Methanosarcina acetivorans ATCC 35395, Methanosarcina barkeri Fusaro, Methanosarcina acetivorans DSM 2834, Methanosarcina acetivorans JCM 12185, Methanosarcina barkeri DSM 804]
Cofactors: F-430 (coenzyme F430) [Methanosarcina barkeri, Methanosarcina acetivorans]
Metals and ions: Ni2+ (contained in the coenzyme F430) [Methanosarcina barkeri, Methanosarcina acetivorans]
Function: malfunction (growth defects associated with loss of the McrA thioglycine modification. The DELTAycaO-tfuA mutant lacks the McrA Gly465 thioamide) [Methanosarcina acetivorans]; physiological function (methyl-coenzyme M reductase is a key enzyme in methanogenic and methanotrophic Archaea. Methyl-coenzyme M reductase (MCR) is a unique enzyme found exclusively in anaerobic archaea, where it catalyzes the reversible conversion of methyl-coenzyme M (CoM, 2-methylmercaptoethane-sulfonate) and coenzyme B (CoB, 7-thioheptanoylthreoninephosphate) to methane and a CoB-CoM heterodisulfide. The activity plays a critical role in the global carbon cycle) [Methanosarcina barkeri, Methanosarcina acetivorans]
Post-translational modification: hylogenetic analyses of methyltransferases TfuA and YcaO in methanogenic andmethanotrophic archaea [Methanosarcina acetivorans]; side-chain modification (formation of thioglycine (Gly465), growth defects are associated with loss of the McrA thioglycine modification, mutations in ycaO and/or tfuA are responsible for loss of the thioglycine modification. Thioglycine does not influence the global stability of MCR) [Methanosarcina acetivorans]
Cloning: recombinant expression of Strep-tagged enzyme [Methanosarcina barkeri, Methanosarcina acetivorans]
Purification: recombinant Strep-tagged enzyme by affinity chromatography [Methanosarcina barkeri, Methanosarcina acetivorans]
Names used: MCR [Methanosarcina barkeri, Methanosarcina acetivorans]; methyl-coenzyme M reductase [Methanosarcina barkeri, Methanosarcina acetivorans]

Boyd, J.A.; Jungbluth, S.P.; Leu, A.O.; Evans, P.N.; Woodcroft, B.J.; Chadwick, G.L.; Orphan, V.J.; Amend, J.P.; Rappe, M.S.; Tyson, G.W. Divergent methyl-coenzyme M reductase genes in a deep-subseafloor Archaeoglobi (2019), ISME J., 13, 1269-1279 .
Organisms: Candidatus Polytropus marinifundus
Protein: gen. nov. sp. nov., metagenome-assembled genome (MAG), isolated from the deep subseafloor along the Juan de Fuca Ridge flank
Function: evolution (the number of archaeal clades encoding the MCR continues to grow, suggesting that this complex is inherited from an ancient ancestor, or has undergone extensive horizontal gene transfer, detailed phylogenetic analysis and tree, overview. Candidatus Polytropus marinifundus gen. nov. sp. nov. encodes two divergent McrABG operons similar to those found in Candidatus Bathyarchaeota and Candidatus Syntrophoarchaeum metagenome-assembled genomes (MAGs). The Ca. P. marinifundus MCR operons are horizontally transferred); physiological function (the methyl-coenzyme M reductase (MCR) complex is a key enzyme in archaeal methane generation and has been proposed to also be involved in the oxidation of short-chain hydrocarbons including methane, butane, and potentially propane)
Cloning: metagenome-assembled genome, Mcr alpha, beta, and gamma genes, DNA and amino acid sequence determination and analysis, phylogenetic analysis and tree, metabolic reconstruction of the Candidatus Polytropus marinifundus genome
Names used: MCR; mcrA; mcrB; mcrG; methyl-coenzyme M reductase

Lyu, Z.; Chou, C.W.; Shi, H.; Wang, L.; Ghebreab, R.; Phillips, D.; Yan, Y.; Duin, E.C.; Whitman, W.B. Assembly of methyl coenzyme M reductase in the methanogenic archaeon Methanococcus maripaludis (2018), J. Bacteriol., 200, e00746-17 .
Organisms: Methanothermococcus okinawensis, Methanothermococcus okinawensis DSM 14208, Methanothermococcus okinawensis IH1, Methanothermococcus okinawensis JCM 11175
Protein: Metok_0956 (F8AMU0), Metok_0960 (F8AMU4), Metok_0957 (F8AMU1) (subunits alpha, beta, and gamma encoded by genes Metok_0956, Metok_0960, and Metok_0957) [Methanothermococcus okinawensis, Methanothermococcus okinawensis DSM 14208, Methanothermococcus okinawensis IH1, Methanothermococcus okinawensis JCM 11175]
Natural substrates and products: methyl-CoM + CoB -> CoM-S-S-CoB + methane [Methanothermococcus okinawensis, Methanothermococcus okinawensis JCM 11175, Methanothermococcus okinawensis IH1, Methanothermococcus okinawensis DSM 14208]
Cofactors: F-430 (coenzyme F430, MCR is a unique enzyme and of great intrinsic interest. The prosthetic group is the first known naturally occurring nickel tetrapyrrole, coenzyme F430. For the enzyme to be active, the metal must be in the Ni(I) oxidation state. Because the redox potential of the F430Ni(II)/F430Ni(I) couple is near -650 mV, the stability of the Ni(I) prosthetic group is critical for maintaining enzyme activity) [Methanothermococcus okinawensis]
Metals and ions: Ni2+ (contained in the prosthetic group cofactor coenzyme F430) [Methanothermococcus okinawensis]
Function: metabolism (methyl coenzyme M reductase (MCR) is a complex enzyme that catalyzes the final step in biological methanogenesis. The methyl coenzyme M reductase (MCR) is central to all methanogenic pathways. Whether or not methane is formed from CO2, methyl groups, or acetate, the final step is catalyzed by MCR. In this reaction, methyl coenzyme M (CH3-S-CoM) is reduced by the thiol coenzyme B (HS-CoB) to form methane and the mixed disulfide (also called heterodisulfide, CoM-S-S-CoB). MCR is also involved in the anaerobic oxidation of methane) [Methanothermococcus okinawensis]; ordered assembly model for MCR expression [Methanothermococcus okinawensis]; physiological function (methyl coenzyme M reductase (MCR) is a complex enzyme that catalyzes the final step in biological methanogenesis. The methyl coenzyme M reductase (MCR) is central to all methanogenic pathways. Whether or not methane is formed from CO2, methyl groups, or acetate, the final step is catalyzed by MCR. In this reaction, methyl coenzyme M (CH3-S-CoM) is reduced by the thiol coenzyme B (HS-CoB) to form methane and the mixed disulfide (also called heterodisulfide, CoM-S-S-CoB). MCR is also involved in the anaerobic oxidation of methane) [Methanothermococcus okinawensis]
Subunits: heterotrimer (subunits alpha, beta, and gamma encoded by genes Metok_0956, Metok_0960, and Metok_0957) [Methanothermococcus okinawensis]
Stability: enzyme MCR is notoriously unstable in its purified form [Methanothermococcus okinawensis]
Cloning: mcrBDCGA operon, genes Metok_0956, Metok_0960, and Metok_0957, recombinant expression of His-tagged MCRok from thermophile Methanothermococcus okinawensis (rMCRok) in mesophile Methanococcus maripaludis [Methanothermococcus okinawensis]
Purification: recombinant His-tagged MCRok from Methanococcus maripaludis by nickel affinity chromatography, further purification by ion-exchange chromatography, and separation into two fraction, one with cofactor F430 and one without. Subunits of the native enzyme from Methanothermococcus maripaludis (or MCRmar) do not copurify with the rMCRok enzyme. The subunit stoichiometry of the rMCRok expressed in Methanococcus maripaludis is the same as the purified native enzyme, significant amounts of the coenzyme F430 are bound, and all of the posttranslational modifications of the native enzyme are present. Only negligible activity is observed for the purified rMCRok [Methanothermococcus okinawensis]
Names used: MCR [Methanothermococcus okinawensis]; MCRok [Methanothermococcus okinawensis]; methyl coenzyme M reductase [Methanothermococcus okinawensis]; methyl-coenzyme M reductase (UniProt) [Methanothermococcus okinawensis]